Reaction: Citalopram N-oxide = 1-[3-(dimethylamino)propyl]-1-(4-fluorophenyl)-1,3-dihydro-2-benzofuran-5-carbonitrile
Not balanced or not checked.

The same reaction in each source database:
- KEGG: Citalopram <=> Citalopram N-oxide
- ModelSEED: Citalopram = Citalopram N-oxide

Names: R08344; unspecific monooxygenase
EC numbers: 1.14.14.1 (unspecific monooxygenase)
Source identifiers: KEGG R08344, ModelSEED rxn11871
MetaNetX MNXR111895
